One subsystem of iEK1008, a genome-scale metabolic model of Mycobacterium tuberculosis H37Rv: 1 reaction and 3 genes.

reaction | equation | compartment | EC | gene rule | PMID
MNXR26399 | Carbon monoxide + 2 Oxidized ferredoxin + H2O <-> CO2 + 2 Reduced ferredoxin + 2 H+ | cytosol | - | Rv0373c and Rv0374c and Rv0375c | -

Subsystem: Carbon metabolism